Organism: Oryza sativa subsp. japonica (Rice)

Member: Diacylglycerol O-acyltransferase 1-1, gene DGAT1-1 (Os05g0196800), UniProt Q5I396, EC 2.3.1.20
  an acyl-CoA + a 1,2-diacyl-sn-glycerol = a triacyl-sn-glycerol + CoA [RHEA:10868]
  Location: Endoplasmic reticulum membrane; Multi-pass membrane protein
  Function: Involved in triacylglycerol (TAG) synthesis. Catalyzes the acylation of the sn-3 hydroxy group of sn-1,2-diacylglycerol using acyl-CoA.
  Evidence for the pathway: curator inference
Member: Diacylglycerol O-acyltransferase 1-2, gene DGAT1-2 (Os06g0563900), UniProt A0A0P0WY03, EC 2.3.1.20
  an acyl-CoA + a 1,2-diacyl-sn-glycerol = a triacyl-sn-glycerol + CoA [RHEA:10868]
  Location: Endoplasmic reticulum membrane; Multi-pass membrane protein
  Evidence for the pathway: curator inference

Pathway: triacylglycerol biosynthesis (glycerolipid metabolism) in Oryza sativa subsp. japonica (Rice).
